S-adenosyl-L-methionine biosynthesis in Prochlorococcus marinus (strain AS9601)

Class: Amino-acid biosynthesis

Sub-pathway: S-adenosyl-L-methionine from L-methionine
Step 1 of 1: S-adenosylmethionine synthase, gene metK (A9601_03351), UniProt A2BPB2, EC 2.5.1.6
  L-methionine + ATP + H2O = S-adenosyl-L-methionine + phosphate + diphosphate [RHEA:21080]
  Cofactors: Mg(2+), K(+)
  Location: Cytoplasm
  Function: Catalyzes the formation of S-adenosylmethionine (AdoMet) from methionine and ATP. The overall synthetic reaction is composed of two sequential steps, AdoMet formation and the subsequent tripolyphosphate hydrolysis which occurs prior to release of AdoMet from the enzyme.
  Evidence for the pathway: by sequence model
